A drug group

## Class
* Ophthalmic agent
* DG03201  Intraocular pressure lowering agent
* Metabolizing enzyme substrate
* DG02970  CES substrate
* DG03241  CES1 substrate

The drug group described above: Omidenepag
KEGG drug group DG02831

## Members
* D10965  Omidenepag (USAN/INN)
* D10966  Omidenepag isopropyl (JAN)  <JP/US>

## Comment
* ATC code: S01EX06
